Thiamine metabolism
Source: KEGG, through Pathway Commons. Organism: Homo sapiens.
Linked maps: Cysteine metabolism; Purine metabolism
Genes (4): NFS1, NTPCR, THTPA, TPK1
Small molecules (9): 5-Fluoroindole-3-acetic acid; ADP; ATP; L-alanine; L-cysteine; Thiamin triphosphate; phosphoric acid; thiamine(1+) diphosphate; thiamine(1+) monophosphate
Pathway Commons derived these pairs by rule from the database's reactions. Any PMIDs belong to those reactions, and may not test the pair.

Network:
- NTPCR catalyses a step that precedes the step catalysed by THTPA, TPK1.
- THTPA catalyses a step that precedes the step catalysed by NTPCR, TPK1.
- TPK1 catalyses a step that precedes the step catalysed by NTPCR, THTPA.
- Thiamin triphosphate is consumed under control of THTPA, TPK1.
- Each of L-cysteine, 5-Fluoroindole-3-acetic acid is consumed under control of NFS1.
- thiamine(1+) diphosphate is consumed under control of NTPCR, THTPA, TPK1.
- thiamine(1+) monophosphate is consumed under control of NTPCR.
- Thiamin triphosphate is used to produce ATP, thiamine(1+) diphosphate.
- Each of L-cysteine, 5-Fluoroindole-3-acetic acid is used to produce L-alanine.
- thiamine(1+) diphosphate is used to produce Thiamin triphosphate, thiamine(1+) monophosphate.
- thiamine(1+) monophosphate is used to produce thiamine(1+) diphosphate.
- NFS1 controls production of L-alanine.
- NTPCR controls production of thiamine(1+) diphosphate, thiamine(1+) monophosphate.
- Each of THTPA, TPK1 controls production of Thiamin triphosphate, thiamine(1+) diphosphate.
- Thiamin triphosphate reacts with ADP.
- L-cysteine reacts with 5-Fluoroindole-3-acetic acid.
- phosphoric acid reacts with thiamine(1+) diphosphate, thiamine(1+) monophosphate.